Pathway figure: When pathways collide: collaboration and connivance among signaling proteins in development
Paper: When pathways collide: collaboration and connivance among signaling proteins in development. Helen McNeill, et al. Nat Rev Mol Cell Biol. ;11(6):404-413. PMC4489880, F1
Candidate Homo sapiens genes, from OCR of the figure and alias matching: LRP5, LRP6, CTNNB1, APC

Caption: (a) In the absence of a signal, the destruction complex (APC–Axin–GSK-3–CK1) binds and phosphorylates non-cadherin-associated β-catenin, targeting it for destruction by the proteasome. Within the nucleus, TCF/Lef1 DNA-binding proteins are bound by transcriptional repressors (TLE/Groucho). (b) The binding of Wnt ligand to its Frizzled receptor and LRP5/6 co-receptor induces a change in conformation that results in phosphorylation of the co-receptor, which creates a high-affinity binding site for Axin, causing disruption of the destruction complex. This allows β-catenin to accumulate, associate with the TCF/Lef1 proteins, dislodging the TLE repressors and hence promoting transcriptional activation of a program of genes including those encoding c-Myc and Axin2. The latter protein feeds back to inhibit the pathway by promoting assembly of more destruction complexes.
